A compound

## Properties
  Formula: C37H38N8O7S2
  Exact mass: 770.2305
  Mol weight: 770.88

## Pathways
  Nonribosomal peptide structures (map01054)

This compound is Colibactin.
KEGG compound C22668

## Cross-references
  PubChem: 497620027
